Possible Homo sapiens genes, matched automatically to the figure's text: NODAL, SKI, GRB2, VDR, AR, HOXC8, GSC, PITX2, TLX2

Caption: TGF-β signaling pathway with mediators in the TGF-β pathway and BMP pathway are depicted, adapted from IPA. Upregulated genes in red, down regulated genes in green, and upstream regulators which are predicted to be upregulated in yellow.
Paper: Inflammation and TGF-β Signaling Differ between Abdominal Aneurysms and Occlusive Disease. A. IJpma, et al. J Cardiovasc Dev Dis. 2019 Dec;6(4):38. PMC6955744, F5
Pathway figure: TGFB signaling pathway with mediators in the TGFB pathway and BMP pathway are depicted, adapted from IPA
